EC 2.3.1.84: alcohol O-acetyltransferase

Reaction catalysed:
- an aliphatic alcohol + acetyl-CoA = an acetyl ester + CoA
Other names: AATASE
Comments:
- Acts on a range of short-chain aliphatic alcohols, including methanol and ethanol.
Class: Transferases (EC 2.-.-.-) > Acyltransferases (EC 2.3.-.-) > Transferring groups other than amino-acyl groups (EC 2.3.1.-)
Rhea reactions: an aliphatic alcohol + acetyl-CoA = an acetyl ester + CoA (RHEA:17229)

Swiss-Prot proteins (4 in 1 organisms):
- Saccharomyces cerevisiae (strain ATCC 204508 / S288c) (Baker's yeast): ATF1 (P40353), ATF2 (P53296), EEB1 (Q02891), EHT1 (P38295)
